Organism: Azotobacter vinelandii (strain DJ / ATCC BAA-1303)

Sub-pathway: glycine from L-serine
Step 1 of 1: Serine hydroxymethyltransferase, gene glyA (Avin_40970), UniProt C1DEQ3, EC 2.1.2.1
  (6R)-5,10-methylene-5,6,7,8-tetrahydrofolate + glycine + H2O = (6S)-5,6,7,8-tetrahydrofolate + L-serine [RHEA:15481]
  Cofactors: pyridoxal 5'-phosphate
  Location: Cytoplasm
  Function: Catalyzes the reversible interconversion of serine and glycine with tetrahydrofolate (THF) serving as the one-carbon carrier. This reaction serves as the major source of one-carbon groups required for the biosynthesis of purines, thymidylate, methionine, and other important biomolecules. Also exhibits THF-independent aldolase activity toward beta-hydroxyamino acids, producing glycine and aldehydes, via a retro-aldol mechanism.
  Evidence for the pathway: by sequence model

Pathway: glycine biosynthesis (amino-acid biosynthesis) in Azotobacter vinelandii (strain DJ / ATCC BAA-1303).
